A KEGG ortholog group

Reactions catalysed:
* 11-Deoxylandomycinone <=> Landomycin H (R09347)

Pathways:
* Biosynthesis of type II polyketide products (map01057)
* Biosynthesis of secondary metabolites (map01110)

This ortholog is D-olivosyltransferase.
KEGG ortholog K15931
Symbol: lndGT2, lanGT2

Cross-references:
* COG: COG1819
* CAZy: GT1

References:
* Ostash B et al. Generation of new landomycins by combinatorial biosynthetic manipulation of the LndGT4 gene of the landomycin E cluster in S. globisporus. Chem Biol 11:547-55 (2004) doi:10.1016/j.chembiol.2004.03.011
* Luzhetskyy A et al. LanGT2 Catalyzes the First Glycosylation Step during landomycin A biosynthesis. Chembiochem 6:1406-10 (2005) doi:10.1002/cbic.200500018
* Westrich L et al. Cloning and characterization of a gene cluster from Streptomyces cyanogenus S136 probably involved in landomycin biosynthesis. FEMS Microbiol Lett 170:381-7 (1999) PMID:9933932
